Organism: Salmonella arizonae (strain ATCC BAA-731 / CDC346-86 / RSK2980)

Member: Anhydro-N-acetylmuramic acid kinase, gene anmK (SARI_01536), UniProt A9MEH5, EC 2.7.1.170
  1,6-anhydro-N-acetyl-beta-muramate + ATP + H2O = N-acetyl-D-muramate 6-phosphate + ADP + H(+) [RHEA:24952]
  Function: Catalyzes the specific phosphorylation of 1,6-anhydro-N-acetylmuramic acid (anhMurNAc) with the simultaneous cleavage of the 1,6-anhydro ring, generating MurNAc-6-P. Is required for the utilization of anhMurNAc either imported from the medium or derived from its own cell wall murein, and thus plays a role in cell wall recycling.
  Evidence for the pathway: by sequence model
Member: N-acetyl-D-glucosamine kinase, gene nagK (SARI_01771), UniProt A9MG95, EC 2.7.1.59
  N-acetyl-D-glucosamine + ATP = N-acetyl-D-glucosamine 6-phosphate + ADP + H(+) [RHEA:17417]
  Function: Catalyzes the phosphorylation of N-acetyl-D-glucosamine (GlcNAc) derived from cell-wall degradation, yielding GlcNAc-6-P.
  Evidence for the pathway: by sequence model

Pathway: peptidoglycan recycling (cell wall biogenesis) in Salmonella arizonae (strain ATCC BAA-731 / CDC346-86 / RSK2980).
